Candidate Homo sapiens genes, from OCR of the figure and alias matching: AIM2, IFI16, CGAS, AN, TBK1, IRF3

Caption: Schematic representation of the pathogen‐derived molecules employed to evade the intracellular DNA sensing pathway. cGAS is a sensor of cytosolic DNA and the main activator of the adaptor protein, STING. Pathogens target cGAS for degradation, impede cGAS from binding DNA or inhibit its catalytic activity. Pathogens also degrade cGAMP, the second messenger produced by cGAS, as well as bacterial cyclic dinucleotides. IFI16 contributes to the activation of the cGAS–STING pathway, and several viral proteins have been identified that inhibit its activation and promote its degradation. Other DNA sensors, such as DNA‐PK, DAI and AIM2 are also targeted by viral factors that block DNA binding and activation of downstream pathways. Pathogens also hinder multiple aspects of STING function through proteolytic cleavage, degradation, blocking its translocation from the endoplasmic reticulum (ER) to ER‐Golgi intermediate compartment (ERGIC) and preventing interaction with downstream signalling proteins, such as TANK‐binding kinase 1 (TBK1). DENV, Dengue virus; hAd, human adenovirus; hCMV, human cytomegalovirus; HSV‐1, herpes simplex virus 1; HPV18, human papillomavirus 18; JEV, Japanese encephalitis virus; mCMV, mouse cytomegalovirus; WNV, West Nile virus; ZIKV, Zika virus.
Paper: Camouflage and interception: how pathogens evade detection by intracellular nucleic acid sensors. Leonie Unterholzner, et al. Immunology. 2019 Mar;156(3):217-227. PMC6376273, Figure 2
Pathway figure: The pathogen‐derived molecules employed to evade the intracellular DNA sensing pathway
